MNXR99447: fatty acid synthase - octa-methyl dotriacontanoic acid

Reaction: (S)-methylmalonyl-CoA (MNXM1107904) + Hepta-methyl triacontanoic acid (C30:0, plus 7 methyl branches) (MNXM4611) + 2 NADPH (MNXM738702) = Octa-methyl dotriacontanoic acid (C32:0 with 7 methyl branches) (MNXM12508) + CO2 (MNXM13) + 2 NADP(+) (MNXM5) + CoA (MNXM727276) + H2O (WATER)
Not balanced or not checked.
Compounds:
- (S)-methylmalonyl-CoA (MNXM1107904; chebi:57327), C25H35N7O19P3S, charge -5, SMILES C[C@@H](C(=O)[O-])C(=O)SCCNC(=O)CCNC(=O)[C@H](O)C(C)(C)COP(=O)([O-])OP(=O)([O-])OC[C@H]1O[C@@H](N2C=NC3=C2N=CN=C3N)[C@H](O)[C@@H]1OP(=O)([O-])[O-]
- Hepta-methyl triacontanoic acid (C30:0, plus 7 methyl branches) (MNXM4611; biggM:hpmtria)
- NADPH (MNXM738702; chebi:57783), C21H26N7O17P3, charge -4, SMILES NC(=O)C1=CN([C@@H]2O[C@H](COP(=O)([O-])OP(=O)([O-])OC[C@H]3O[C@@H](N4C=NC5=C4N=CN=C5N)[C@H](OP(=O)([O-])[O-])[C@@H]3O)[C@@H](O)[C@H]2O)C=CC1
- Octa-methyl dotriacontanoic acid (C32:0 with 7 methyl branches) (MNXM12508; biggM:omdtria)
- CO2 (MNXM13; chebi:16526), CO2, charge 0, SMILES O=C=O
- NADP(+) (MNXM5; chebi:58349), C21H25N7O17P3, charge -3, SMILES NC(=O)C1=CC=C[N+]([C@@H]2O[C@H](COP(=O)([O-])OP(=O)([O-])OC[C@H]3O[C@@H](N4C=NC5=C4N=CN=C5N)[C@H](OP(=O)([O-])[O-])[C@@H]3O)[C@@H](O)[C@H]2O)=C1
- CoA (MNXM727276; chebi:57287), C21H32N7O16P3S, charge -4, SMILES CC(C)(COP(=O)([O-])OP(=O)([O-])OC[C@H]1O[C@@H](N2C=NC3=C2N=CN=C3N)[C@H](O)[C@@H]1OP(=O)([O-])[O-])[C@@H](O)C(=O)NCCC(=O)NCCS
- H2O (WATER; mnx:WATER), H2O, charge 0, SMILES [H]O[H]

The same reaction in each source database:
- BiGG FASm3001: CO2 CO2 + Coenzyme A + H2O H2O + 2 Nicotinamide adenine dinucleotide phosphate + Octa-methyl dotriacontanoic acid (C32:0 with 7 methyl branches) = 3 H+ + (S)-Methylmalonyl-CoA + 2 Nicotinamide adenine dinucleotide phosphate - reduced + Hepta-methyl triacontanoic acid (C30:0, plus 7 methyl branches)
- ModelSEED rxn10728 (fatty acid synthase - octa-methyl dotriacontanoic acid; FASm3001): 2 NADPH + 3 H+ + D-methylmalonyl-CoA + hepta-methyl triacontanoic acid (C30:0, plus 7 methyl branches) = H2O + 2 NADP + CoA + CO2 + octa-methyl dotriacontanoic acid (C32:0 with 7 methyl branches)
